SNCA (Homo sapiens): relations recorded in NCI Pathway Interaction Database
These relations were computed from reaction records, so a cited paper may support only one of the underlying steps.

SNCA catalyses a step that follows the step catalysed by PIP5K1A.